Pathway figure: Summary of ventral midline crossing
Paper: Commissural axon guidance in the developing spinal cord: from Cajal to the present day. J. D. Comer, et al. Neural Dev. 2019;14:9. PMC6739980, F3
Automatic matches of the figure's words to Homo sapiens gene names (unchecked): SHH, ROBO3, DCC, ROBO1, BOC, BMPR1B

Caption: Summary of ventral midline crossing. a In the vertebrate spinal cord, dorsal commissural neurons extend their axons ventrally. They are guided first by the roof plate (RP)-chemorepellent, mediated by the Bmps acting through BmprIb, that directs them away from the dorsal midline. Commissural axons are then directed towards the floor plate at the ventral midline, considered a classic example of an axon guidance guidepost, by action of two attractants, netrin1 and Shh, in a Dcc- and Smo/Boc-dependent mechanism, respectively. b Midline crossing is mediated by the slit/Robo pathway. The floor plate (FP) expresses the slit repellent, which is detected by the robo receptor family. Pre-crossing commissural axons are unresponsive to slit, as a consequence of the expression of Robo3, which interferes with Robo1 function. However, after crossing the midline, Robo3 expression is downregulated, such that Robo1+ commissural axons become sensitive to the presence of slit, guiding the axons away from the midline and preventing the axons from re-crossing the midline. c Guidance decisions are largely conserved in the Drosophila nerve cord. Attraction of commissural axons to Netrin1 is mediated by the Dcc homologue Frazzled (Fra). Similarly, Slit proteins regulate behavior of pre and post-midline crossing Robo+ axons through repulsive signaling. However, in Drosophila, Robo levels are regulated by Comm, which endocytoses Robo in axons, making them unable to detect slit repulsion, and thereby permits axons to cross the midline
